A compound

## Properties
* Formula: C21H20O10
* Exact mass: 432.1056
* Mol weight: 432.38

## Reactions
* UDP-glucose + this compound <=> Vitexin 2''-O-beta-D-glucoside + UDP (R03565, EC 2.4.1.105)
* Apigenin <=> this compound (R06822)
* this compound <=> Vitexin 2''-O-beta-L-rhamnoside (R06823)
* 8-C-Glucosylnaringenin <=> this compound (R08130)

## Pathways
* Flavonoid biosynthesis (map00941)
* Flavone and flavonol biosynthesis (map00944)

## Classification
* Lipids > PK  Polyketides > PK12 Flavonoids > PK1211 Flavones and Flavonols
* Phytochemical compounds > Flavonoids > Flavonoids > Flavones
* Glycosides > C-glycosides
* Dietary phytochemicals [br08012.html] > Flavonoids

Name of this compound: Vitexin
KEGG compound C01460
Also called: Apigenin 8-C-glucoside

## Cross-references
* CAS: 3681-93-4
* PubChem: 4637
* ChEBI: 16954
* LIPIDMAPS: LMPK12110194
* KNApSAcK: C00001110
* NIKKAJI: J14.961F
